EC 6.2.1.25: benzoate--CoA ligase

Class: Ligases (EC 6.-.-.-) > Forming carbon-sulfur bonds (EC 6.2.-.-) > Acid--thiol ligases (EC 6.2.1.-)
Reaction catalysed:
- benzoate + ATP + CoA = benzoyl-CoA + AMP + diphosphate
Rhea reactions: benzoate + ATP + CoA = benzoyl-CoA + AMP + diphosphate (RHEA:10132)
Comments:
- Also acts on 2-, 3- and 4-fluorobenzoate, but only very slowly on the corresponding chlorobenzoates.
Cofactors recorded on its proteins: Mg(2+) (7), Mn(2+) (7)
Pathways recorded on its proteins:
- Phenylpropanoid metabolism; trans-cinnamate biosynthesis (1)
- Phytoalexin biosynthesis; 3,4',5-trihydroxystilbene biosynthesis; 3,4',5-trihydroxystilbene from trans-4-coumarate (1)

Swiss-Prot proteins (11 in 8 organisms):
- Arabidopsis thaliana (Mouse-ear cress): AAE20 (Q9SS01)
- Bos taurus (Bovine): ACSM1 (Q9BEA2)
- Homo sapiens (Human): ACSM2A (Q08AH3), ACSM2B (Q68CK6), ACSM1 (Q08AH1)
- Mus musculus (Mouse): Acsm1 (Q91VA0), Acsm2 (Q8K0L3)
- Petunia hybrida (Petunia): 4CL1 (I3PB37)
- Rattus norvegicus (Rat): Acsm2 (O70490)
- Rhodopseudomonas palustris (strain ATCC BAA-98 / CGA009): hbaA (Q53005)
- Thauera aromatica: bclA (Q8GQN9)
